MNXR107084: 3-oxopropanoate:NADP+ oxidoreductase

Reaction: 3-oxopropanoate + NADP(+) + H2O = 2 H(+) + malonate + NADPH
Mass and charge balanced.
EC numbers: 1.2.1.15 (malonate-semialdehyde dehydrogenase)

The same reaction in each source database:
- KEGG R01607 (3-oxopropanoate:NADP+ oxidoreductase): 3-Oxopropanoate + NADP+ + H2O <=> Malonate + NADPH + H+
- Rhea 20041: 3-oxopropanoate + NADP(+) + H2O = malonate + NADPH + 2 H(+)
- ModelSEED rxn01173 (3-Oxopropanoate:NADP+ oxidoreductase; 3-oxopropanoate:NAD(P)+ oxidoreductase; R01607; malonate-semialdehyde dehydrogenase): H2O + NADP + 3-Oxopropanoate = NADPH + 2 H+ + Malonate
